Organism: Homo sapiens
Source: PhosphoSitePlus regulatory sites

Modified sites with a known effect (1):
- S38 phosphorylation: VGVAYFFsDDEEDLD | process: cell motility, altered; cytoskeletal reorganization | PMID 16820875

Protein: LRATD1 (LRAT domain containing 1)
Protein type: Unknown function
UniProt: Q96KN4
